# cytochrome P450 monooxygenase
KEGG ortholog K18395
Symbol: LTMJ
EC: 1.14.13.-

## Reactions catalysed
  20,21-Diprenylterpendole I + 3 Oxygen + 3 NADPH + 3 H+ <=> Lolitriol + 3 NADP+ + 4 H2O (R10367)
  20,21-Diprenylterpendole J + 3 Oxygen + 3 NADPH + 3 H+ <=> Lolitrem E + 3 NADP+ + 4 H2O (R10692)
  20,21-Diprenylterpendole C + 3 Oxygen + 3 NADPH + 3 H+ <=> Lolitrem B + 3 NADP+ + 4 H2O (R10694)

## Pathways
  Indole diterpene alkaloid biosynthesis (map00403)
  Biosynthesis of secondary metabolites (map01110)

## References
  Young CA et al. A complex gene cluster for indole-diterpene biosynthesis in the grass endophyte Neotyphodium lolii. Fungal Genet Biol 43:679-93 (2006) doi:10.1016/j.fgb.2006.04.004
  Saikia S et al. Functional analysis of an indole-diterpene gene cluster for lolitrem B biosynthesis in the grass endosymbiont Epichloe festucae. FEBS Lett 586:2563-9 (2012) doi:10.1016/j.febslet.2012.06.035
